MNXR149412: R05897

Reaction: Protoemetine + H2O = ankorine
Mass and charge balanced.

The same reaction in each source database:
- ModelSEED rxn04126: H2O + Protoemetine = Ankorine
- ModelSEED rxn06993 (R05897): H2O + Protoemetine = Ankorine
